NADSYN1 (Homo sapiens): relations recorded in KEGG
These relations were computed from reaction records, so a cited paper may support only one of the underlying steps.

NADSYN1 catalyses a step that follows the step catalysed by AACS; AARS2; ADPRM; AK3; AOC1; CARNS1; CARS2; DARS1; DDO; ENTPD3; FARSA; FHIT; GARS1; GGH; GMPR; GMPR2; HARS2; IARS1; IARS2; KARS1; KYAT3; LARS2; MARS1; NARS1; NIT2.
NADSYN1 catalyses a step that follows the step catalysed by NUDT2; NUDT5; NUDT9; OPLAH; PARS2; PDE10A; PDE11A; PDE1A; PDE1B; PDE1C; PDE2A; PDE3A; PDE3B; PDE4A; PDE4B; PDE4C; PDE4D; PDE5A; PDE6A; PDE6B; PDE6C; PDE6D; PDE6G; PDE6H; PDE7A.
NADSYN1 catalyses a step that follows the step catalysed by PDE7B; PDE8A; PDE8B; PDE9A; RARS1; RARS2; SARS1; SARS2; TARS2; VARS1; WARS2; YARS2.
NADSYN1 catalyses a step that precedes the step catalysed by CARNS1; GLDC.